Setdb1 (MGI:MGI:1934229)
GO-CAM causal activity model. Organism: Mus musculus.

Annotated activities:
- Setdb1 has DNA binding [direct assay: PMID 22495301]
- Setdb1 has chromatin binding [direct assay: PMID 22079090]
- Setdb1 has histone H3K9 methyltransferase activity [mutant phenotype: PMID 22079090]
- Setdb1 acts causally upstream of or within inner cell mass cell proliferation [mutant phenotype: PMID 14993285]
- Setdb1 acts causally upstream of or within negative regulation of transcription by RNA polymerase II [mutant phenotype: PMID 22079090]
- Setdb1 acts causally upstream of or within bone development [mutant phenotype: PMID 22876197]
Other statements:
- Setdb1 (located in nucleus (part of inner cell mass; part of early embryonic cell (metazoa))) [direct assay: PMID 14993285]